L-lysyl-[protein] (cpd43296) in ModelSEED biochemistry

Formed in:
- H2O + N(6)-(3-O-phospho-D-ribulosyl)-L-lysyl-[protein] <=> Phosphate + (S)-4,5-dihydroxy-2-oxopentanal + L-lysyl-[protein] (rxn49192)
- H2O + N(6)-(3-O-phospho-D-psicosyl)-L-lysyl-[protein] <=> Phosphate + 3-deoxyglucosone + L-lysyl-[protein] (rxn49253)
- H2O + N(6)-(3-O-phospho-D-erythrulosyl)-L-lysyl-[protein] <=> Phosphate + 4-hydroxy-2-oxobutanal + L-lysyl-[protein] (rxn49395)
- H2O + NAD + N(6)-propanoyl-L-lysyl-[protein] <=> Nicotinamide + 3''-O-propanoyl-ADP-D-ribose + L-lysyl-[protein] (rxn49552)
- H2O + NAD + N(6)-(2-hydroxyisobutanoyl)-L-lysyl-[protein] <=> Nicotinamide + 2''-O-(2-hydroxyisobutanoyl)-ADP-D-ribose + L-lysyl-[protein] (rxn49619)
- H2O + NAD + N(6)-acetyl-L-lysyl-[protein] <=> Nicotinamide + O-Acetyl-ADP-ribose + L-lysyl-[protein] (rxn51762)
- H2O + NAD + N(6)-glutaryl-L-lysyl-[protein] <=> Nicotinamide + 2''-O-glutaryl-ADP-D-ribose + L-lysyl-[protein] (rxn52487)
- H2O + NAD + N(6)-succinyl-L-lysyl-[protein] <=> Nicotinamide + 2''-O-succinyl-ADP-D-ribose + L-lysyl-[protein] (rxn52488)
- H2O + NAD + N(6)-malonyl-L-lysyl-[protein] <=> Nicotinamide + 2''-O-malonyl-ADP-D-ribose + L-lysyl-[protein] (rxn52489)
- H2O + N(6)-(1-hydroxy-2-oxopropyl)-L-lysyl-[protein] <=> H+ + Lactate + L-lysyl-[protein] (rxn52817)
- H2O + NAD + N(6)-acyl-L-lysyl-[protein] <=> Nicotinamide + 2''-O-acyl-ADP-D-ribose + L-lysyl-[protein] (rxn53648)
- 2 H+ + a 5'-end diphospho-(purine-ribonucleoside) in mRNA + N(epsilon)-GMP-L-lysyl-[protein] <=> a 5'-end (5'-triphosphoguanosine)-(purine-ribonucleoside) in mRNA + L-lysyl-[protein] (rxn53735)
- H2O + N(6)-(1-hydroxy-2-oxoethyl)-L-lysyl-[protein] <=> H+ + Glycolate + L-lysyl-[protein] (rxn54240)
- H2O + N(6)-acetyl-L-lysyl-[protein] <=> Acetate + L-lysyl-[protein] (rxn54410)
- H2O + N(6)-(ADP-D-ribosyl)-L-lysyl-[protein] <=> ADPribose + L-lysyl-[protein] (rxn54434)
- H2O + Sulfur-Acceptors + N(6)-methyl-L-lysyl-[protein] <=> Formaldehyde + Donor-H2 + L-lysyl-[protein] (rxn54635)
- H2O + N(6)-(3-O-phospho-D-fructosyl)-L-lysyl-[protein] <=> Phosphate + 3-deoxyglucosone + L-lysyl-[protein] (rxn54741)
- 2 H+ + N(epsilon)-GMP-L-lysyl-[protein] + a 5'-end diphospho-adenosine in mRNA <=> a 5'-end (5'-triphosphoguanosine)-adenosine in mRNA + L-lysyl-[protein] (rxn54941)
- 2 H+ + N(epsilon)-GMP-L-lysyl-[protein] + a 5'-end diphospho-guanosine in mRNA <=> a 5'-end (5'-triphosphoguanosine)-guanosine in mRNA + L-lysyl-[protein] (rxn54943)
- O2 + 2-Oxoglutarate + N(6)-methyl-L-lysyl-[protein] <=> CO2 + Succinate + Formaldehyde + L-lysyl-[protein] (rxn54961)
- H2O + NAD + (R)-N(6)-lipoyl-L-lysyl-[protein] <=> Nicotinamide + 2''-O-lipoyl-ADP-D-ribose + L-lysyl-[protein] (rxn55505)
- 2 H+ + N(epsilon)-GMP-L-lysyl-[protein] + a 5'-end diphospho-ribonucleoside in mRNA <=> a 5'-end (5'-triphosphoguanosine)-(ribonucleoside) in mRNA + L-lysyl-[protein] (rxn56219)
- H2O + N(6)-(2E)-butenoyl-L-lysyl-[protein] <=> 2-Butenoate + L-lysyl-[protein] (rxn56677)
- H2O + N(6)-(2-hydroxyisobutanoyl)-L-lysyl-[protein] <=> 2-hydroxy-2-methylpropanoate + L-lysyl-[protein] (rxn56678)
- H2O + NAD + N(6)-(2E)-butenoyl-L-lysyl-[protein] <=> Nicotinamide + 2''-O-(2E)-but-2-enoyl-ADP-D-ribose + L-lysyl-[protein] (rxn56693)
- H2O + NAD + N(6)-biotinyl-L-lysyl-[protein] <=> Nicotinamide + 2''-O-biotinyl-ADP-D-ribose + L-lysyl-[protein] (rxn56929)
- H2O + NAD + N(6)-hexadecanoyl-L-lysyl-[protein] <=> Nicotinamide + 2''-O-hexadecanoyl-ADP-D-ribose + L-lysyl-[protein] (rxn56947)
- H2O + NAD + N(6)-tetradecanoyl-L-lysyl-[protein] <=> Nicotinamide + 2''-O-tetradecanoyl-ADP-D-ribose + L-lysyl-[protein] (rxn56948)
- H2O + NAD + N(6)-dodecanoyl-L-lysyl-[protein] <=> Nicotinamide + 2''-O-dodecanoyl-ADP-D-ribose + L-lysyl-[protein] (rxn56962)
- H2O + NAD + N(6)-decanoyl-L-lysyl-[protein] <=> Nicotinamide + 2''-O-decanoyl-ADP-D-ribose + L-lysyl-[protein] (rxn56963)
- H2O + NAD + N(6)-octanoyl-L-lysyl-[protein] <=> Nicotinamide + 2''-O-octanoyl-ADP-D-ribose + L-lysyl-[protein] (rxn56964)
- H2O + NAD + N(6)-hexanoyl-L-lysyl-[protein] <=> Nicotinamide + 2''-O-hexanoyl-ADP-D-ribose + L-lysyl-[protein] (rxn56965)
Consumed in:
- ATP + BIOT + L-lysyl-[protein] <=> PPi + AMP + H+ + N(6)-biotinyl-L-lysyl-[protein] (rxn48708)
- D-Erythrose4-phosphate + L-lysyl-[protein] <=> H2O + N(6)-(4-O-phospho-D-erythrulosyl)-L-lysyl-[protein] (rxn48795)
- D-Glucose + L-lysyl-[protein] <=> H2O + N(6)-(D-fructosyl)-L-lysyl-[protein] (rxn49003)
- Aldohexose 6-phosphate + L-lysyl-[protein] <=> H2O + N(6)-(6-O-phospho-D-fructosyl)-L-lysyl-[protein] (rxn49023)
- Succinyl-CoA + L-lysyl-[protein] <=> CoA + H+ + N(6)-succinyl-L-lysyl-[protein] (rxn49047)
- ribose-5-phosphate + L-lysyl-[protein] <=> H2O + N(6)-(5-O-phospho-D-ribulosyl)-L-lysyl-[protein] (rxn49074)
- Octanoyl-ACP + L-lysyl-[protein] <=> H+ + ACP + N(6)-octanoyl-L-lysyl-[protein] (rxn49158)
- Glutaryl-CoA + L-lysyl-[protein] <=> CoA + H+ + N(6)-glutaryl-L-lysyl-[protein] (rxn49180)
- D-Allose + L-lysyl-[protein] <=> H2O + N(6)-(D-psicosyl)-L-lysyl-[protein] (rxn49243)
- GTP + L-lysyl-[protein] <=> PPi + H+ + N(epsilon)-GMP-L-lysyl-[protein] (rxn49315)
- 2-hydroxy-2-methylpropanoyl-CoA + L-lysyl-[protein] <=> CoA + H+ + N(6)-(2-hydroxyisobutanoyl)-L-lysyl-[protein] (rxn49604)
- H2O + O2 + L-lysyl-[protein] <=> NH3 + H2O2 + (S)-2-amino-6-oxohexanoyl-[protein] (rxn49631)
- Acetyl-CoA + L-lysyl-[protein] <=> CoA + H+ + N(6)-acetyl-L-lysyl-[protein] (rxn52190)
- S-Adenosyl-L-methionine + L-lysyl-[protein] <=> S-Adenosyl-homocysteine + H+ + N(6)-methyl-L-lysyl-[protein] (rxn53200)
- Crotonyl-CoA + L-lysyl-[protein] <=> CoA + H+ + N(6)-(2E)-butenoyl-L-lysyl-[protein] (rxn53594)
- Butyryl-CoA + L-lysyl-[protein] <=> CoA + H+ + N(6)-butanoyl-L-lysyl-[protein] (rxn53595)
- an acyl-CoA + L-lysyl-[protein] <=> CoA + H+ + N(6)-acyl-L-lysyl-[protein] (rxn53596)
- Propionyl-CoA + L-lysyl-[protein] <=> CoA + H+ + N(6)-propanoyl-L-lysyl-[protein] (rxn53621)
- 3 S-Adenosyl-L-methionine + L-lysyl-[protein] <=> 3 S-Adenosyl-homocysteine + 3 H+ + N(6),N(6),N(6)-trimethyl-L-lysyl-[protein] (rxn53653)
- L-glutaminyl-[protein] + L-lysyl-[protein] <=> NH3 + [protein]-L-lysyl-N(6)-5-L-glutamyl-[protein] (rxn53768)
- O2 + 2-Oxoglutarate + L-lysyl-[protein] <=> CO2 + Succinate + (3S)-3-hydroxy-L-lysyl-[protein] (rxn54232)
- O2 + 2-Oxoglutarate + L-lysyl-[protein] <=> CO2 + Succinate + 4-hydroxy-L-lysyl-[protein] (rxn54233)
- 2-Oxopropanal + L-lysyl-[protein] <=> N(6)-(1-hydroxy-2-oxopropyl)-L-lysyl-[protein] (rxn54237)
- Glyoxal + L-lysyl-[protein] <=> N(6)-(1-hydroxy-2-oxoethyl)-L-lysyl-[protein] (rxn54243)
- NAD + L-lysyl-[protein] <=> H+ + Nicotinamide + N(6)-(ADP-D-ribosyl)-L-lysyl-[protein] (rxn54428)
- O2 + 2-Oxoglutarate + L-lysyl-[protein] <=> CO2 + Succinate + (5S)-5-hydroxy-L-lysyl-[protein] (rxn54454)
- Aspirin + L-lysyl-[protein] <=> H+ + SALC + N(6)-acetyl-L-lysyl-[protein] (rxn54676)
- Biotinyl-5-AMP + L-lysyl-[protein] <=> AMP + 2 H+ + N(6)-biotinyl-L-lysyl-[protein] (rxn54720)
- Myristoyl-CoA + L-lysyl-[protein] <=> CoA + H+ + N(6)-tetradecanoyl-L-lysyl-[protein] (rxn54725)
- Lactoyl-CoAs + L-lysyl-[protein] <=> CoA + H+ + N(6)-lactoyl-L-lysyl-[protein] (rxn55170)
- CO2 + 8-Amino-7-oxononanoate + L-lysyl-[protein] <=> 2 H+ + (7R,8S)-8-amino-7-(carboxyamino)nonanoate + (S)-2-amino-6-oxohexanoyl-[protein] (rxn55510)
- NADPH + H+ + 8-Amino-7-oxononanoate + L-lysyl-[protein] <=> H2O + NADP + N(6)-[(2S,3R)-2-amino-8-carboxyoctan-3-yl]-L-lysyl-[protein] (rxn55511)
- NADH + H+ + 8-Amino-7-oxononanoate + L-lysyl-[protein] <=> H2O + NAD + N(6)-[(2S,3R)-2-amino-8-carboxyoctan-3-yl]-L-lysyl-[protein] (rxn55513)
- Acetylphosphate + L-lysyl-[protein] <=> Phosphate + H+ + N(6)-acetyl-L-lysyl-[protein] (rxn55690)
- Myristoyl-ACP + L-lysyl-[protein] <=> H+ + ACP + N(6)-tetradecanoyl-L-lysyl-[protein] (rxn56958)
- hexadecanoyl-acp + L-lysyl-[protein] <=> H+ + ACP + N(6)-hexadecanoyl-L-lysyl-[protein] (rxn56959)
- (9Z)-hexadecenoyl-[ACP] + L-lysyl-[protein] <=> H+ + ACP + N(6)-[(9Z)-hexadecenoyl]-L-lysyl-[protein] (rxn56967)
- Long-Chain-Acyl-ACPs + L-lysyl-[protein] <=> H+ + ACP + N(6)-(fatty acyl)-L-lysyl-[protein] (rxn56971)